Dimethylallyl diphosphate biosynthesis in Anaeromyxobacter sp. (strain Fw109-5)

Class: Isoprenoid biosynthesis

Sub-pathway: dimethylallyl diphosphate from (2E)-4-hydroxy-3-methylbutenyl diphosphate
Step 1 of 1: 4-hydroxy-3-methylbut-2-enyl diphosphate reductase, gene ispH (Anae109_2302), UniProt A7HCQ8, EC 1.17.7.4
  isopentenyl diphosphate + 2 oxidized [2Fe-2S]-[ferredoxin] + H2O = (2E)-4-hydroxy-3-methylbut-2-enyl diphosphate + 2 reduced [2Fe-2S]-[ferredoxin] + 2 H(+) [RHEA:24488]
  dimethylallyl diphosphate + 2 oxidized [2Fe-2S]-[ferredoxin] + H2O = (2E)-4-hydroxy-3-methylbut-2-enyl diphosphate + 2 reduced [2Fe-2S]-[ferredoxin] + 2 H(+) [RHEA:24825]
  Cofactors: [4Fe-4S] cluster
  Function: Catalyzes the conversion of 1-hydroxy-2-methyl-2-(E)-butenyl 4-diphosphate (HMBPP) into a mixture of isopentenyl diphosphate (IPP) and dimethylallyl diphosphate (DMAPP). Acts in the terminal step of the DOXP/MEP pathway for isoprenoid precursor biosynthesis.
  Evidence for the pathway: by sequence model
